Capsaicin
Organism: Homo sapiens

Receptors in cell-cell communication lists:
1. PPARG (Peroxisome proliferator-activated receptor gamma): listed by MetaLinksDB; metabolite activation; score 733
2. TACR1 (Substance-P receptor): listed by MetaLinksDB; metabolite inhibition; score 926; metabolite activation
3. TRPV1 (Transient receptor potential cation channel subfamily V member 1): listed by MetaLinksDB; metabolite inhibition; score 999; metabolite activation